Relations of Homo sapiens SLC2A4 in Recon X, through Pathway Commons
Pathway Commons derived these pairs by rule from the database's reactions. Any PMIDs belong to those reactions, and may not test the pair.

SLC2A4 catalyses a step that follows the step catalysed by AMY1A [PMID 385176, 890964, 1701966, 2182619, 2656669, 3103217 and 26 more]; AMY1B [PMID 385176, 890964, 1701966, 2182619, 2656669, 3103217 and 26 more]; AMY1C [PMID 385176, 890964, 1701966, 2182619, 2656669, 3103217 and 26 more]; AMY2A [PMID 385176, 890964, 1701966, 2182619, 2656669, 3103217 and 26 more]; AMY2B [PMID 385176, 890964, 1701966, 2182619, 2656669, 3103217 and 26 more]; CYBRD1 [PMID 2656669, 3170580, 8504756, 9230074, 10421229, 11230685 and 3 more]; DBH [PMID 2656669, 3170580, 8504756, 9230074, 10421229, 12750891 and 1 more]; FASN [PMID 1701966, 2182619, 2656669, 3103217, 3109378, 3170580 and 24 more]; GANC [PMID 1701966, 2182619, 2656669, 3103217, 3170580, 3399500 and 25 more]; GBA1 [PMID 1701966, 2182619, 2656669, 3103217, 3170580, 3399500 and 24 more]; LCT [PMID 1701966, 1756912, 1918382, 2182619, 2656669, 3103217 and 53 more]; LYZL1 [PMID 385176, 890964, 1701966, 2182619, 2656669, 3103217 and 26 more]; MGAM [PMID 1560017, 1701966, 1756912, 1918382, 2182619, 2656669 and 50 more]; MOXD1 [PMID 2656669, 3170580, 8504756, 9230074, 10421229, 12750891 and 1 more]; PGGHG [PMID 1701966, 2182619, 2656669, 3103217, 3170580, 3399500 and 23 more]; PYGB [PMID 1701966, 2182619, 2656669, 3103217, 3170580, 3346228 and 24 more]; PYGL [PMID 1701966, 2182619, 2656669, 3103217, 3170580, 3346228 and 24 more]; PYGM [PMID 1701966, 2182619, 2656669, 3103217, 3170580, 3346228 and 24 more]; SI [PMID 807575, 1560017, 1701966, 1756912, 1918382, 2182619 and 55 more]; SLC2A1 [PMID 1701966, 2182619, 2656669, 3103217, 3170580, 3399500 and 24 more]; SLC3A1 [PMID 1701966, 2182619, 2656669, 3103217, 3170580, 3399500 and 23 more]; SLC3A2 [PMID 1701966, 2182619, 2656669, 3103217, 3170580, 3399500 and 23 more]; SLC5A1 [PMID 1701966, 2182619, 2656669, 3103217, 3170580, 3399500 and 25 more]; SLC5A10 [PMID 1372904, 1415574, 1701966, 2182619, 2656669, 3103217 and 32 more]; SLC5A12 [PMID 1372904, 1415574, 1701966, 2182619, 2656669, 3103217 and 32 more].
SLC2A4 catalyses a step that follows the step catalysed by SLC5A2 [PMID 1372904, 1415574, 1701966, 2182619, 2656669, 3103217 and 32 more]; SLC5A3 [PMID 1372904, 1415574, 1701966, 2182619, 2656669, 3103217 and 32 more]; SLC5A9 [PMID 1372904, 1415574, 1701966, 2182619, 2656669, 3103217 and 32 more]; SLC7A9 [PMID 1701966, 2182619, 2656669, 3103217, 3170580, 3399500 and 23 more]; TREH [PMID 1697585, 1701966, 1756912, 1918382, 2182619, 2656669 and 53 more].
SLC2A4 catalyses a step that precedes the step catalysed by ACO1 [PMID 1701966, 2182619, 2656669, 3103217, 3170580, 3399500 and 27 more]; ACO2 [PMID 1701966, 2182619, 2656669, 3103217, 3170580, 3399500 and 27 more]; ACSL1 [PMID 1701966, 2182619, 2656669, 3103217, 3170580, 3399500 and 27 more]; ACSL3 [PMID 1701966, 2182619, 2656669, 3103217, 3170580, 3399500 and 27 more]; ACSL4 [PMID 1701966, 2182619, 2656669, 3103217, 3170580, 3399500 and 27 more]; ACSL5 [PMID 1701966, 2182619, 2656669, 3103217, 3170580, 3399500 and 27 more]; AKR1A1 [PMID 1701966, 2182619, 2656669, 3103217, 3170580, 3399500 and 25 more]; AKR1B1 [PMID 1420136, 1701966, 1756912, 1918382, 2112546, 2182619 and 54 more]; AKR7A2 [PMID 1701966, 2182619, 2656669, 3103217, 3170580, 3399500 and 25 more]; AMY1A [PMID 385176, 890964, 1701966, 2182619, 2656669, 3103217 and 26 more]; AMY1B [PMID 385176, 890964, 1701966, 2182619, 2656669, 3103217 and 26 more]; AMY1C [PMID 385176, 890964, 1701966, 2182619, 2656669, 3103217 and 26 more]; AMY2A [PMID 385176, 890964, 1701966, 2182619, 2656669, 3103217 and 26 more]; AMY2B [PMID 385176, 890964, 1701966, 2182619, 2656669, 3103217 and 26 more]; FASN [PMID 1701966, 2182619, 2656669, 3103217, 3109378, 3170580 and 24 more]; GLRX [PMID 2656669, 3170580, 8504756, 9230074, 10421229, 11297543 and 2 more]; HK1 [PMID 1701966, 1756912, 1871135, 1918382, 2182619, 2656669 and 56 more]; HK2 [PMID 1701966, 1756912, 1871135, 1918382, 2182619, 2656669 and 54 more]; HK3 [PMID 1701966, 1756912, 1871135, 1918382, 2182619, 2656669 and 54 more]; HKDC1 [PMID 1701966, 1756912, 1871135, 1918382, 2182619, 2656669 and 54 more]; LYZL1 [PMID 385176, 890964, 1701966, 2182619, 2656669, 3103217 and 26 more]; SLC27A2 [PMID 1701966, 2182619, 2656669, 3103217, 3170580, 3399500 and 27 more]; SLC2A1 [PMID 1701966, 1756912, 1918382, 2182619, 2656669, 3103217 and 48 more]; SLC5A1 [PMID 1701966, 2182619, 2656669, 3103217, 3170580, 3399500 and 25 more]; SLC5A10 [PMID 1372904, 1415574, 1701966, 2182619, 2656669, 3103217 and 32 more].
SLC2A4 catalyses a step that precedes the step catalysed by SLC5A12 [PMID 1372904, 1415574, 1701966, 2182619, 2656669, 3103217 and 32 more]; SLC5A2 [PMID 1372904, 1415574, 1701966, 2182619, 2656669, 3103217 and 32 more]; SLC5A3 [PMID 1372904, 1415574, 1701966, 2182619, 2656669, 3103217 and 32 more]; SLC5A9 [PMID 1372904, 1415574, 1701966, 2182619, 2656669, 3103217 and 32 more].
SLC2A4 controls transport of the chemical D-glucopyranose [PMID 1701966, 2182619, 2656669, 3103217, 3170580, 3399500 and 23 more]; D-glucosamine [PMID 1701966, 2182619, 2656669, 3103217, 3399500, 3839598 and 5 more]; dehydroascorbide(1-) [PMID 2656669, 3170580, 8504756, 9230074, 10421229, 12750891 and 1 more].